# Dipeptide transport system permease protein dppC (dppC, b3542, UniProt P0AEG1)

Organism: Escherichia coli K-12 MG1655
Location: Cell inner membrane; Multi-pass membrane protein
General function: Involved in transporter activity
Specific function: Part of the binding-protein-dependent transport system for dipeptides; probably responsible for the translocation of the substrate across the membrane

## Reactions
Homocarnosine + Adenosine triphosphate + Water => Homocarnosine + Adenosine diphosphate + Phosphate + Hydrogen ion + ADP

## Metabolites
Adenosine triphosphate; ADP; Cysteinylglycine; D-Alanyl-D-alanine; Homocarnosine; Hydrogen ion; L-Ala-D-Glu-meso-A2pm; L-Cystathionine; L-Prolinylglycine; Phosphate; Water

## Gene Ontology
Component: cell part; membrane
Function: transporter activity
Process: establishment of localization; transport

## References
PMID 7536291, PMID 9278503, PMID 15919996, PMID 16738553, PMID 8041620